Organism: Lysinibacillus sphaericus (strain C3-41)

Sub-pathway: AMP from IMP
Step 1 of 2: Adenylosuccinate synthetase, gene purA (Bsph_4762), UniProt B1HPK4, EC 6.3.4.4
  IMP + L-aspartate + GTP = N(6)-(1,2-dicarboxyethyl)-AMP + GDP + phosphate + 2 H(+) [RHEA:15753]
  Cofactors: Mg(2+)
  Location: Cytoplasm
  Function: Plays an important role in the de novo pathway of purine nucleotide biosynthesis. Catalyzes the first committed step in the biosynthesis of AMP from IMP.
  Evidence for the pathway: by sequence model

Pathway: AMP biosynthesis via de novo pathway (purine metabolism) in Lysinibacillus sphaericus (strain C3-41).
